Relations of Homo sapiens SIGLEC9 in Comparative Toxicogenomics Database, through Pathway Commons
This database curates links between chemicals and genes. Its gene-to-gene pairs are inferred by rule, often only because both genes are linked to the same chemical, so the cited papers may not show a direct effect.

SIGLEC9 has its expression controlled by TP53 [PMID 15016801].
SIGLEC9 is affected by 5-fluorouracil; N(alpha)-methyl-L-tryptophan [PMID 31054353]; S-(1,2-dichlorovinyl)-L-cysteine [PMID 35811015]; benzo[a]pyrene [PMID 27901495]; lipopolysaccharide [PMID 35811015]; nickel atom [PMID 23195993]; sodium dichromate [PMID 17685462]; sulforaphane [PMID 26833863]; triclosan [PMID 30510588]; valproic acid [PMID 29154799].